MNXR112661: maleylacetate reductase

Reaction: 5-Methylmaleylacetate + NADH + H(+) = 2-Methyl-3-oxoadipate + NAD(+)
Mass and charge balanced.
Compounds:
- 5-Methylmaleylacetate (MNXM10331; chebi:81657), C7H8O5, charge 0, SMILES CC(C(=O)O)C(=O)/C=C\C(=O)O
- NADH (MNXM10; chebi:57945), C21H27N7O14P2, charge -2, SMILES NC(=O)C1=CN([C@@H]2O[C@H](COP(=O)([O-])OP(=O)([O-])OC[C@H]3O[C@@H](N4C=NC5=C4N=CN=C5N)[C@H](O)[C@@H]3O)[C@@H](O)[C@H]2O)C=CC1
- H(+) (MNXM1; mnx:PROTON), H, charge 1, SMILES [H+]
- 2-Methyl-3-oxoadipate (MNXM14287; chebi:81658), C7H10O5, charge 0, SMILES CC(C(=O)O)C(=O)CCC(=O)O
- NAD(+) (MNXM8; chebi:57540), C21H26N7O14P2, charge -1, SMILES NC(=O)C1=CC=C[N+]([C@@H]2O[C@H](COP(=O)([O-])OP(=O)([O-])OC[C@H]3O[C@@H](N4C=NC5=C4N=CN=C5N)[C@H](O)[C@@H]3O)[C@@H](O)[C@H]2O)=C1
EC numbers: 1.3.1.32 (maleylacetate reductase)

The same reaction in each source database:
- KEGG R09224 (maleylacetate reductase): 5-Methylmaleylacetate + NADH + H+ <=> 2-Methyl-3-oxoadipate + NAD+
- ModelSEED rxn16086 (maleylacetate reductase; R09224): NADH + H+ + 5-Methylmaleylacetate = NAD + 2-Methyl-3-oxoadipate
